enabled by RHO5 Scer
GO-CAM causal activity model. Organism: Saccharomyces cerevisiae S288C.
Gene products: RHO5

Activities:
1. GTPase activity, enabled by RHO5 [direct assay: PMID 11591390]
   part of: apoptotic process (part of cellular response to oxidative stress) [PMID 18216266]